Organism: Homo sapiens
Source: LRdb, role

Members (801):
- 2, A2M, AANAT, ACE, ACTR2, ADA, ADAM10, ADAM12, ADAM15, ADAM17, ADAM2, ADAM23, ADAM28, ADAM9, ADCYAP1, ADIPOQ, ADM, ADM2, AFDN, AGRN, AGRP, AGT, AHSG, ALB, ALOX5AP, AMELX, AMELY, AMH, ANGPT1, ANGPT2, ANGPT4, ANGPTL1, ANGPTL2, ANGPTL3, ANGPTL4, ANKRD13C-DT, ANOS1, ANXA1, APLN, APOA1, APOA2, APOA4, APOB, APOC1, APOC2, APOC3, APOC4, APOD, APOE, APP
- AREG, ARF1, ARPC5, ARTN, ASIP, AVP, AZGP1, B2M, BCAN, BDNF, BGN, BMP10, BMP15, BMP2, BMP4, BMP5, BMP6, BMP7, BMP8A, BMP8B, BSG, BST1, BST2, BTC, BTLA, C1QA, C1QB, C1QTNF1, C1QTNF5, C3, C4A, C4B, C4BPA, C5, C6orf15, CALCA, CALCB, CALM1, CALM2, CALM3, CALR, CAMP, CCK, CCL1, CCL11, CCL13, CCL14, CCL15, CCL16, CCL17
- CCL18, CCL19, CCL2, CCL20, CCL21, CCL22, CCL23, CCL24, CCL25, CCL26, CCL27, CCL28, CCL3, CCL3L1, CCL4, CCL5, CCL7, CCL8, CCN1, CCN2, CCN3, CD14, CD160, CD177, CD1D, CD200, CD22, CD24, CD274, CD34, CD36, CD40LG, CD47, CD48, CD52, CD55, CD58, CD59, CD5L, CD6, CD70, CD80, CD86, CD99, CDH1, CEACAM1, CEACAM5, CEACAM6, CEACAM8, CEL
- CELA3B, CFAP276, CFC1, CFH, CGA, CGB8, CGN, CHAD, CKLF, CLCF1, CLEC2A, CLEC2B, CLEC3A, CNTF, CNTN2, CNTN4, COL11A1, COL14A1, COL16A1, COL18A1, COL1A1, COL1A2, COL2A1, COL3A1, COL4A1, COL4A2, COL4A3, COL4A4, COL4A5, COL4A6, COL5A1, COL5A2, COL5A3, COL6A1, COL6A2, COL6A3, COL7A1, COL8A1, COL9A1, COL9A2, COL9A3, COLQ, COMP, CORT, CP, CPAMD8, CRH, CRIPTO, CRP, CSF1
- CSF2, CSF3, CSH1, CSH2, CSHL1, CTF1, CTHRC1, CUBN, CX3CL1, CXCL1, CXCL10, CXCL11, CXCL12, CXCL13, CXCL16, CXCL2, CXCL3, CXCL5, CXCL6, CXCL8, CXCL9, DCN, DEFB1, DEFB103B, DEFB106B, DEFB4A, DHH, DKK1, DKK2, DLK1, DLK2, DLL1, DLL3, DLL4, DMP1, DSC1, DSC2, DSC3, DSCAM, DSPP, DUSP18, EBI3, ECM1, EDA, EDIL3, EDN1, EDN2, EDN3, EFEMP1, EFEMP2
- EFNA1, EFNA2, EFNA3, EFNA4, EFNA5, EFNB1, EFNB2, EFNB3, EGF, EGFL8, EPGN, EPO, EREG, EXOC3-AS1, F10, F11, F12, F13A1, F2, F7, F8, F9, FABP5, FADD, FARP2, FASLG, FAT4, FBLN1, FBLN2, FBN1, FCER2, FCN2, FGA, FGB, FGF1, FGF10, FGF11, FGF12, FGF13, FGF14, FGF16, FGF17, FGF18, FGF19, FGF2, FGF20, FGF21, FGF22, FGF23, FGF3
- FGF4, FGF5, FGF6, FGF7, FGF8, FGF9, FGG, FGL1, FIRRM, FLT3LG, FN1, FSHB, FST, FYN, GAD1, GAL, GALP, GAS6, GAST, GC, GCG, GDF1, GDF10, GDF11, GDF2, GDF5, GDF6, GDF7, GDF9, GDNF, GH1, GH2, GHRH, GHRL, GIP, GNAI2, GNAS, GNB3, GNRH1, GNRH2, GPC3, GPC6, GPHA2, GPI, GREM1, GRP, GSTP1, GUCA2A, GUCA2B, GZMB
- HAS2, HBEGF, HCRT, HDC, HEBP1, HGF, HHIPL2, HLA-A, HLA-B, HLA-C, HLA-E, HLA-F, HLA-G, HMGB1, HP, HPX, HRAS, HRG, HSP90AA1, HSP90B1, HSPA1A, HSPA8, HSPG2, IAPP, IBSP, ICAM1, ICAM2, ICAM3, ICAM4, ICAM5, ICOSLG, IFNA10, IFNA13, IFNA14, IFNA16, IFNA17, IFNA2, IFNA21, IFNA4, IFNA5, IFNA6, IFNA7, IFNA8, IFNB1, IFNE, IFNG, IFNL1, IFNL2, IFNL3, IFNW1
- IGF1, IGF2, IGFBP4, IGFL1, IGFL2, IGFL3, IHH, IL10, IL11, IL12A, IL12B, IL13, IL15, IL16, IL17A, IL17B, IL17C, IL17F, IL18, IL19, IL1A, IL1B, IL1F10, IL1RN, IL2, IL20, IL21, IL22, IL23A, IL24, IL25, IL26, IL27, IL3, IL31, IL33, IL34, IL36A, IL36B, IL36G, IL4, IL5, IL6, IL7, IL9, INHA, INHBA, INHBB, INHBC, INHBE
- INS, INSL3, INSL5, IRAK4, ITGB2, ITGB3BP, ITIH2, JAG1, JAG2, JAM3, KISS1, KITLG, KLK3, KLRB1, KNG1, KRTAP4-12, L1CAM, LACRT, LAMA1, LAMA2, LAMA3, LAMA4, LAMA5, LAMB1, LAMB2, LAMB3, LAMC1, LAMC2, LAMC3, LCN1, LCN2, LEFTY1, LEFTY2, LEP, LGALS1, LGALS3BP, LGALS8, LGALS9, LHB, LIF, LILRB4, LIN7C, LIPC, LIPH, LPA, LPL, LRP1B, LRPAP1, LTA, LTB
- LTBP1, LTBP3, LTF, LUM, LY6G5C, LY86, LYPD3, LYZ, MADCAM1, MAPK1, MATN1, MBL2, MDK, MELTF, MEPE, MFAP2, MFAP5, MFGE8, MFNG, MIA, MICA, MICB, MLN, MMP1, MMP12, MMP13, MMP2, MMP7, MMP9, MRC1, MST1, MSTN, MT-RNR2, MTMR4, MUC2, MUC7, MYOC, NAMPT, NCAM1, NCAN, NDP, NECTIN1, NECTIN2, NECTIN3, NGF, NID1, NID2, NLGN1, NLGN2, NLGN3
- NMB, NMS, NMU, NODAL, NPB, NPFF, NPNT, NPPA, NPPB, NPPC, NPS, NPVF, NPW, NPY, NRG1, NRG2, NRG3, NRG4, NRTN, NTF3, NTF4, NTN1, NTN3, NTN4, NTNG1, NTNG2, NTS, NUCB2, NXPH1, NXPH2, NXPH3, OBP2A, OLAH, OLFM2, OMG, ORM1, OSM, OSTN, OXT, P4HB, PAPLN, PCSK9, PDAP1, PDCD1LG2, PDGFA, PDGFB, PDGFC, PDGFD, PDX1, PDYN
- PECAM1, PENK, PF4, PGF, PI3, PIGF, PIK3CD-AS1, PIP, PKM, PLA2G10, PLAT, PLAU, PLG, PLTP, PLXNA1, PMCH, PNOC, PODXL, PODXL2, POMC, PON2, PPBP, PPY, PRL, PRLH, PRND, PROC, PROK1, PROK2, PROS1, PRSS23, PSAP, PSEN1, PSPN, PTDSS1, PTGS2, PTH, PTH2, PTHLH, PTMA, PTN, PVR, PYY, QDPR, QRFP, RAET1E, RARRES2, RBP3, RBP4, RELN
- REN, RGMA, RGMB, RIMS1, RIMS2, RLN1, RLN2, RLN3, RNASE2, RPH3A, RPS19, RPS27A, RSPO1, RSPO2, RSPO3, RSPO4, RTN4, S100A1, S100A8, S100A9, SAA1, SCGB1A1, SCGB3A1, SCGB3A2, SCT, SELPLG, SEMA3A, SEMA3B, SEMA3C, SEMA3D, SEMA3E, SEMA3F, SEMA3G, SEMA4A, SEMA4B, SEMA4C, SEMA4D, SEMA4F, SEMA4G, SEMA5A, SEMA6A, SEMA6D, SEMA7A, SERPINA1, SERPINA7, SERPINC1, SERPINE1, SERPINE2, SERPING1, SFRP1
- SFTPA1, SFTPA2, SFTPD, SHANK1, SHBG, SHH, SLIT1, SLIT2, SLIT3, SLPI, SORBS1, SOST, SPINK1, SPINT1, SPON2, SPP1, SPTAN1, SPTBN2, SST, ST6GAL1, SYK, SYTL3, TAC1, TAC3, TAC4, TCN2, TCTN1, TF, TFPI, TG, TGFA, TGFB1, TGFB2, TGFB3, TGM2, TGS1, THBS1, THBS2, THPO, TIMP1, TIMP2, TIMP3, TLN1, TNC, TNF, TNFSF10, TNFSF11, TNFSF12, TNFSF13, TNFSF13B
- TNFSF14, TNFSF15, TNFSF18, TNFSF4, TNFSF8, TNFSF9, TP53, TPH1, TRH, TSHB, TSLP, TYROBP, UBA52, UBB, UBC, UCN, UCN2, UCN3, ULBP2, UTS2, UTS2B, VASP, VCAM1, VCAN, VCL, VEGFA, VEGFB, VEGFC, VEGFD, VIM, VIP, VTN, VWF, WNT1, WNT11, WNT16, WNT2, WNT2B, WNT3, WNT3A, WNT4, WNT5A, WNT7A, WNT7B, WNT8A, WNT8B, XCL1, XCL2, YARS1, ZG16B
- ZP3

Category: ligand